Rv0674 regulon
Mycobacterium tuberculosis H37Rv, Abasy Atlas

Regulator gene: hypothetical protein

Repressed targets (1):
- fadE8, acyl-CoA dehydrogenase FadE8: weak evidence

Targets with no stated sign (1):
- kstR, HTH-type transcriptional regulator KstR: weak evidence
